Deleted entry
EC 1.5.1.4
Class: Oxidoreductases > Acting on the CH-NH group of donors > With NAD+ or NADP+ as acceptor

[Comment]
* Deleted entry: dihydrofolate dehydrogenase. Now included with EC 1.5.1.3 dihydrofolate reductase

[History]
* EC 1.5.1.4 created 1961, deleted 1976
